# malonic semialdehyde reductase
KEGG ortholog K18602
EC: 1.1.1.-

[Reactions catalysed]
- 3-Hydroxypropanoate + NADP+ <=> 3-Oxopropanoate + NADPH + H+ (R09289)

[Pathways]
- Carbon fixation pathways in prokaryotes (map00720)
- Metabolic pathways (map01100)
- Microbial metabolism in diverse environments (map01120)

[References]
- Kockelkorn D and Fuchs G. Malonic semialdehyde reductase, succinic semialdehyde reductase, and succinyl-coenzyme A reductase from Metallosphaera sedula: enzymes of the autotrophic 3-hydroxypropionate/4-hydroxybutyrate cycle in Sulfolobales. J Bacteriol 191:6352-62 (2009) PMID:19684143
